L-proline biosynthesis in Streptococcus thermophilus (strain CNRZ 1066)

Class: Amino-acid biosynthesis

Sub-pathway: L-glutamate 5-semialdehyde from L-glutamate
Step 1 of 2: Glutamate 5-kinase, gene proB (str1711), UniProt Q5LY83, EC 2.7.2.11
  L-glutamate + ATP = L-glutamyl 5-phosphate + ADP [RHEA:14877]
  Location: Cytoplasm
  Evidence for the pathway: by sequence model
Step 2 of 2: Gamma-glutamyl phosphate reductase, gene proA (str1710), UniProt Q5LY84, EC 1.2.1.41
  L-glutamate 5-semialdehyde + phosphate + NADP(+) = L-glutamyl 5-phosphate + NADPH + H(+) [RHEA:19541]
  Location: Cytoplasm
  Function: Catalyzes the NADPH-dependent reduction of L-glutamate 5-phosphate into L-glutamate 5-semialdehyde and phosphate. The product spontaneously undergoes cyclization to form 1-pyrroline-5-carboxylate.
  Evidence for the pathway: by sequence model
